gardenin A
Homo sapiens, Comparative Toxicogenomics Database, MeSH C000589472

Effects on cell and tissue processes:
- gardenin A inhibits the reaction [[Oleic Acid co-treated with Palmitic Acid] results in increased cell death], in Hep G2 Cells (PMID 28351695)
- gardenin A inhibits the reaction [[Oleic Acid co-treated with Palmitic Acid] results in decreased cell population proliferation], in Hep G2 Cells (PMID 28351695)
- gardenin A inhibits the reaction [[Oleic Acid co-treated with Palmitic Acid] results in increased lipid biosynthetic process], in Hep G2 Cells (PMID 28351695)
- gardenin A inhibits the reaction [[Oleic Acid co-treated with Palmitic Acid] results in increased triglyceride biosynthetic process], in Hep G2 Cells (PMID 28351695)
